H3F3B: innate immunity interactions
Curated in InnateDB. Organism: Homo sapiens.

- Phosphorylation of H3F3B by PAK1 (phosphorylation; PAK1 as enzyme, H3F3B as enzyme target). protein kinase assay, PMID 12151336